A human signalling or metabolic network element (an asterisk marks a variant)

[Definition]
Phe+BH4 -- PAH*

[Steps]
Step 1: The mutant PAH* fails to act on Phe+BH4 (L-Phenylalanine+Tetrahydrobiopterin).

[Variants]
5053v1 (PAH*)  PAH deficiency

[Metabolites]
L-Phenylalanine (C00079)
Tetrahydrobiopterin (C00272)

[Genes]
PAH; phenylalanine hydroxylase (GeneID 5053)

The network described above: PAH deficiency in tyrosine biosynthesis
KEGG network element N00701, Homo sapiens
Type: Variant

[Network maps]
Phenylalanine and tyrosine metabolism (nt06016)

[Diseases]
Phenylketonuria (H00167)

[References]
Danecka MK et al. Mapping the functional landscape of frequent phenylalanine hydroxylase (PAH) genotypes promotes personalised medicine in phenylketonuria. J Med Genet 52:175-85 (2015) doi:10.1136/jmedgenet-2014-102621
